MNXR187887: reaction in the MetaNetX namespace

Reaction: adjacent 2'-deoxycytidine-thymidine in DNA (MNXM1100707) = hn (MNXM162292) + a dimer of adjacent 2'-deoxycytidine and thymidine in DNA (MNXM744140)
Not balanced or not checked.
Compounds:
- adjacent 2'-deoxycytidine-thymidine in DNA (MNXM1100707; metacycM:CPD-20736), C19H23N5O17P3*2, charge -3, SMILES [*]OP(=O)([O-])OC[C@H]1O[C@@H](N2C=CC(N)=NC2=O)C[C@@H]1OP(=O)([O-])OC[C@H]1O[C@@H](N2C=C(C)C(=O)NC2=O)C[C@@H]1OP(=O)([O-])O[*]
- hn (MNXM162292; keggC:C00205)
- a dimer of adjacent 2'-deoxycytidine and thymidine in DNA (MNXM744140; seedM:cpd31582), C19H23N5O17P3*2, charge -3, SMILES [*]OP(=O)([O-])OC[C@H]1O[C@@H]2C[C@@H]1OP(=O)([O-])OC[C@H]1O[C@H](C[C@@H]1OP(=O)([O-])O[*])N1C(=O)NC(=O)[C@@]3(C)[C@H]4C(N)=NC(=O)N2[C@H]4[C@@H]13

The same reaction in each source database:
- ModelSEED rxn48252: hn + a dimer of adjacent 2'-deoxycytidine and thymidine in DNA = adjacent 2'-deoxycytidine-thymidine in DNA
